vox (ZFIN:ZDB-GENE-010108-1)
GO-CAM causal activity model. Organism: Danio rerio.

Annotated activities:
- vox acts causally upstream of or within regulation of mesodermal cell fate specification [genetic interaction: PMID 20950598]
- vox acts causally upstream of or within dorsal/ventral pattern formation [genetic interaction: PMID 15269175, PMID 16216234, PMID 20950598]
- vox acts causally upstream of or within regulation of endodermal cell fate specification [genetic interaction, mutant phenotype: PMID 23364327]
- vox has protein heterodimerization activity; input sox32 [physical interaction: PMID 23364327]
- vox has protein heterodimerization activity; input pou5f3 [physical interaction: PMID 23364327]
- vox has protein homodimerization activity [physical interaction: PMID 23364327]